thiaton
Homo sapiens, Comparative Toxicogenomics Database, MeSH C030950

Thiaton results in decreased activity of protein:
- KCNH2 (PMID 28551711)
